MNXR200168: reaction in the MetaNetX namespace

Reaction: 2 methylmalonyl-CoA (MNXM1107905) + (2S,5S,6S,7S,8E)-9-[(3R,4R)-3,4-dihydroxycyclohexyl]-2-ethyl-5,7-dihydroxy-6,8-dimethyl-3-oxonon-8-enoyl-[FkbB polyketide synthase] (MNXM1562876) + FkbC polyketide synthase (MNXM1562877) + 5 H(+) (MNXM1) + 3 NADPH (MNXM738702) = 2 CO2 (MNXM13) + FkbB polyketide synthase (MNXM1562875) + (2R,4E,6R,9S,10S,11S,12E)-13-[(3R,4R)-3,4-dihydroxycyclohexyl]-6-ethyl-9,11-dihydroxy-2,4,10,12-tetramethyl-7-oxotrideca-4,12-dienoyl-[FkbC polyketide synthase] (MNXM1562878) + 3 NADP(+) (MNXM5) + 2 CoA (MNXM727276) + 2 H2O (WATER)
Mass and charge balanced.

The same reaction in each source database:
- MetaCyc RXN-23625: FkbC polyketide synthase + (2S,5S,6S,7S,8E)-9-[(3R,4R)-3,4-dihydroxycyclohexyl]-2-ethyl-5,7-dihydroxy-6,8-dimethyl-3-oxonon-8-enoyl-[FkbB polyketide synthase] + 2 methylmalonyl-CoA + 3 NADPH + 5 H+ => (2R,4E,6R,9S,10S,11S,12E)-13-[(3R,4R)-3,4-dihydroxycyclohexyl]-6-ethyl-9,11-dihydroxy-2,4,10,12-tetramethyl-7-oxotrideca-4,12-dienoyl-[FkbC polyketide synthase] + 2 coenzyme A + 2 CO2 + 2 H2O + FkbB polyketide synthase + 3 NADP+
